Pathway: dUMP biosynthesis
Organism: Rhodopseudomonas palustris (strain HaA2)

Class: Pyrimidine metabolism

Sub-pathway: dUMP from dCTP (dUTP route)
Step 2 of 2: Deoxyuridine 5'-triphosphate nucleotidohydrolase, gene dut (RPB_0623), UniProt Q2J2H6, EC 3.6.1.23
  dUTP + H2O = dUMP + diphosphate + H(+) [RHEA:10248]
  Cofactors: Mg(2+)
  Function: This enzyme is involved in nucleotide metabolism: it produces dUMP, the immediate precursor of thymidine nucleotides and it decreases the intracellular concentration of dUTP so that uracil cannot be incorporated into DNA.
  Evidence for the pathway: by sequence model
